Organism: Homo sapiens
Source: CORUM
Purification: coimmunoprecipitation
Reference: PMID 24484909

Subunits (3):
- PPP2CA (protein phosphatase 2 catalytic subunit alpha): Serine/threonine-protein phosphatase 2A catalytic subunit alpha isoform
- MID1 (midline 1): E3 ubiquitin-protein ligase Midline-1
- IGBP1 (immunoglobulin binding protein 1): Immunoglobulin-binding protein 1

Complex: IGBP1-MID1-PPP2CA complex
Disruption of the MID1-alpha4/PP2A protein complex inhibits prostate cancer cell growth and decreases AR protein levels. (PMID:24484909).
Synonyms: MID1 regulator complex
Functions: cell growth; regulation of testosterone biosynthetic process
Disease: OMIM:176807 prostate cancer
